Caption: The regulation of the Hippo pathway. Many upstream regulators of the Hippo pathway have been identified, including cell polarity, cell–cell adhesion, mechanical stimuli, metabolism, and soluble factors. The activation of signalling pathways leads to YAP/TAZ activity regulation through the Hippo core kinases or alternative pathways. Examples of multiple inputs are shown in blue; pathways that inhibit YAP are shown in red, and pathways that activate YAP are shown in green.
Paper: The Regulation of the Hippo Pathway by Intercellular Junction Proteins. Usama Sharif Ahmad, et al. Life (Basel). 2022 Nov;12(11):1792. PMC9696951, F2
Pathway figure: Regulation of the Hippo Pathway by Intercellular Junction Proteins
